COL4A5: innate immunity interactions
Curated in InnateDB. Organism: Homo sapiens.

- COL4A5 interacts with ELAVL1 (physical association; COL4A5 rna). anti bait coimmunoprecipitation, epithelial cell, cervical cancer cell line, PMID 19322201